SPOP (speckle type BTB/POZ protein)
Bos taurus, UbiBrowser, known E3 ligase substrates

E3 family: Other

Substrates (1):
- BMI1 (BMI1 proto-oncogene, polycomb ring finger): PMID 22199232
